Pathway: dTDP-L-rhamnose biosynthesis
Organism: Shigella flexneri

Class: Carbohydrate biosynthesis

Member: Glucose-1-phosphate thymidylyltransferase 1, gene rfbA (SF2102), UniProt P37779, EC 2.7.7.24
  dTTP + alpha-D-glucose 1-phosphate + H(+) = dTDP-alpha-D-glucose + diphosphate [RHEA:15225]
  Cofactors: Mg(2+)
  Evidence for the pathway: by similarity
Member: dTDP-glucose 4,6-dehydratase, gene rfbB (SF2104), UniProt P37777, EC 4.2.1.46
  dTDP-alpha-D-glucose = dTDP-4-dehydro-6-deoxy-alpha-D-glucose + H2O [RHEA:17221]
  Cofactors: NAD(+)
  Function: Catalyzes the dehydration of dTDP-D-glucose to form dTDP-6-deoxy-D-xylo-4-hexulose via a three-step process involving oxidation, dehydration and reduction.
  Evidence for the pathway: by similarity
Member: dTDP-4-dehydrorhamnose 3,5-epimerase, gene rfbC (SF2101), UniProt P37780, EC 5.1.3.13
  dTDP-4-dehydro-6-deoxy-alpha-D-glucose = dTDP-4-dehydro-beta-L-rhamnose [RHEA:16969]
  Evidence for the pathway: by similarity
Member: dTDP-4-dehydrorhamnose reductase, gene rfbD (SF2103), UniProt P37778, EC 1.1.1.133
  dTDP-beta-L-rhamnose + NADP(+) = dTDP-4-dehydro-beta-L-rhamnose + NADPH + H(+) [RHEA:21796]
  Cofactors: Mg(2+)
  Evidence for the pathway: curator inference (PMID:8170390)
